Reaction: ATP + Coenzyme A + Pentanoate <-> Diphosphate + AMP + Pentanoyl-CoA (SABIO-RK)
MetaNetX Reaction: MNXR128458
Rhea Reaction: 46169
MetaCyc Reaction: RXN-19194

Methanothermobacter thermautotrophicus: acetate---CoA ligase (EC 6.2.1.1). Source: Characterization of the Acyl Substrate Binding Pocket of Acetyl-CoA Synthetase (PMID 16981708).
  Pentanoate + ATP + Coenzyme A => AMP + Diphosphate + Pentanoyl-CoA
  values for mutant Trp416Gly, pH 7.5, 65.0 °C: Km(Pentanoate) 0.0111 M, kcat(Pentanoate) 11.9 s^-1, kcat/Km(Pentanoate) 1070 M^-1 s^-1